EC 2.1.1.258: 5-methyltetrahydrofolate:corrinoid/iron-sulfur protein Co-methyltransferase (BRENDA)
Reaction: a [methyl-Co(III) corrinoid Fe-S protein] + tetrahydrofolate = a [Co(I) corrinoid Fe-S protein] + 5-methyltetrahydrofolate
Class: Transferases > Transferring one-carbon groups > Methyltransferases
Synonyms: acsE, methyltetrahydrofo1ate:corrinoid/iron-sulfur protein methyltransferase, methyltetrahydrofolate corrinoid-iron sulfur protein methyltransferase, methyltetrahydrofolate, corrinoid iron–sulfur protein methyltransferase, methyltetrahydrofolate- and corrinoid-dependent methyltransferase, methyltetrahydrofolate:corrinoid/iron-sulfur protein methyltransferase, methyltetrahydrofolate:corrinoid/iron-sulfur protein methyltransferase MeTr, MeTr
KEGG pathways: One carbon pool by folate
MetaCyc pathways: reductive acetyl coenzyme A pathway I (homoacetogenic bacteria)
BRENDA pathways: reductive acetyl coenzyme A pathway

Protein:
- Moorella thermoacetica, Clostridioides difficile, Clostridioides difficile 630 [Zhao 1996, Doukov 2007, Zhu 2011, Zhu 2013]
- formerly Clostridium thermoaceticum; Moorella thermoacetica [Seravalli 1999, Zhao 1995]
- acsE (Q46389) (formerly Clostridium thermoaceticum); Moorella thermoacetica [Roberts 1994, Alonso 2009, Doukov 2000]

Substrates and products:
- only the protonated enzyme form is active; Moorella thermoacetica [Zhao 1996]
- [Co(I) corrinoid Fe-S protein] + 5-methyltetrahydrofolate -> [methyl-Co(III) corrinoid Fe-S protein] + tetrahydrofolate; Moorella thermoacetica, Clostridioides difficile, Clostridioides difficile 630 [Zhao 1996, Roberts 1994, Doukov 2007, Zhu 2011, Doukov 2000]
- [Co(I) corrinoid Fe-S protein] + 5-methyltetrahydrofolate <=> [methyl-Co(III) corrinoid Fe-S protein] + tetrahydrofolate; Moorella thermoacetica [Seravalli 1999, Zhao 1995]
- [Co(I) corrinoid Fe-S protein] + 5-methyltetrahydrofolate <=> [methyl-Co(III) corrinoid Fe-S protein] + tetrahydrofolate (the enzyme binds the protonated form of 5-methyltetrahydrofolate 10fold stronger than the unprotonated form); Moorella thermoacetica [Alonso 2009]
- [methyl-Co(III) corrinoid Fe-S protein] + tetrahydrofolate <=> [Co(I) corrinoid Fe-S protein] + 5-methyltetrahydrofolate; Moorella thermoacetica [Zhao 1995]
- cobalamin + 5-methyltetrahydrofolate -> methylcobalamin + tetrahydrofolate (reaction is pH dependent with the best pH of around 5.0); Clostridioides difficile, Clostridioides difficile 630 [Zhu 2013]
- hydroxocobalamin + 5-methyltetrahydrofolate <=> methylcobalamin + tetrahydrofolate; Moorella thermoacetica [Zhao 1995]
- hydroxycobalamin + 5-methyltetrahydrofolate -> methylcobalamin + tetrahydrofolate; Clostridioides difficile, Clostridioides difficile 630 [Zhu 2011]
- methylcobalamin + tetrahydrofolate -> ?; Moorella thermoacetica [Alonso 2009]
- methylcobalamin + tetrahydrofolate -> hydroxocobalamin + 5-methyltetrahydrofolate; Moorella thermoacetica [Doukov 2007]
- methylcobalamin + tetrahydrofolate <=> hydroxocobalamin + 5-methyltetrahydrofolate; Moorella thermoacetica [Zhao 1995]

Cofactors:
- Cobalamin (dependent on); Moorella thermoacetica [Zhao 1996]

Metals and ions:
- the enzyme lacks any metals; Moorella thermoacetica [Roberts 1994]

Inhibitors (-):
- 4,4'-bis(1-(phenylamino)-8-naphthalenesulfonate); Moorella thermoacetica [Zhao 1996]
- [methyl-Co(III) corrinoid Fe-S protein] (competitive inhibitor); Moorella thermoacetica [Seravalli 1999]
- tetrahydrofolate (competitive inhibitor); Moorella thermoacetica [Seravalli 1999]

Ki:
- 0.026 mM for 4,4'-bis(1-(phenylamino)-8-naphthalenesulfonate) (at pH 5.8 and 25°C); Moorella thermoacetica [Zhao 1996]

KM:
- 0.002 mM for 5-methyltetrahydrofolate (in 50 mM MES, pH 5.1, at 25°C); Moorella thermoacetica [Seravalli 1999]
- 0.01 mM for 5-methyltetrahydrofolate (using [Co(I) corrinoid Fe-S protein] as cosubstrate, in 1 mM Tris-HCl (pH 7.6), at 25°C); Moorella thermoacetica [Zhao 1995]
- 0.01 mM for 5-methyltetrahydrofolate (using hydroxocobalamin as cosubstrate, in 1 mM Tris-HCl (pH 7.6), at 25°C); Moorella thermoacetica [Zhao 1995]
- 0.012 mM for [Co(I) corrinoid Fe-S protein] (in 50 mM MES, pH 5.1, at 25°C); Moorella thermoacetica [Seravalli 1999]
- 0.0178 mM for Cobalamin (25°C, pH 5.1); Clostridioides difficile [Zhu 2013]
- 0.058 mM for hydroxycobalamin (recombinant enzyme, in 0.1 M MES, at pH 5.1 and 25°C); Clostridioides difficile [Zhu 2011]
- 0.06 mM for [Co(I) corrinoid Fe-S protein] (in 1 mM Tris-HCl (pH 7.6), at 25°C); Moorella thermoacetica [Zhao 1995]
- 0.06 mM for Cobalamin (25°C, pH 7.2); Clostridioides difficile [Zhu 2013]
- 0.1 mM for [methyl-Co(III) corrinoid Fe-S protein] (Km above 0.1 mM, in 1 mM Tris-HCl (pH 7.6), at 25°C); Moorella thermoacetica [Zhao 1995]
- 0.2 mM for tetrahydrofolate (Km above 0.2 mM, using [Co(I) corrinoid Fe-S protein] as cosubstrate, in 1 mM Tris-HCl (pH 7.6), at 25°C); Moorella thermoacetica [Zhao 1995]
- 0.341 mM for tetrahydrofolate (using hydroxocobalamin as cosubstrate, in 1 mM Tris-HCl (pH 7.6), at 25°C); Moorella thermoacetica [Zhao 1995]
- 0.665 mM for methylcobalamin (in 1 mM Tris-HCl (pH 7.6), at 25°C); Moorella thermoacetica [Zhao 1995]
- 2 mM for hydroxocobalamin (in 1 mM Tris-HCl (pH 7.6), at 25°C); Moorella thermoacetica [Zhao 1995]

kcat:
- 0.00003 s-1 for methylcobalamin (mutant enzyme N199A, at pH 8.4 and 55°C); Moorella thermoacetica [Doukov 2007]
- 0.005 s-1 for [Co(I) corrinoid Fe-S protein] (mutant enzyme N199A, in 0.1 M potassium succinate, pH 5.0, 60 mM NaCl, at 25°C); Moorella thermoacetica [Doukov 2007]
- 0.02 s-1 for [methyl-Co(III) corrinoid Fe-S protein] (kcat below 0.02 s(-1), in 1 mM Tris-HCl (pH 7.6), at 25°C); Moorella thermoacetica [Zhao 1995]
- 0.05 s-1 for methylcobalamin (wild type enzyme, at pH 8.4 and 55°C); Moorella thermoacetica [Doukov 2007]
- 1.1 s-1 for [Co(I) corrinoid Fe-S protein] (wild type enzyme, in 0.1 M potassium succinate, pH 5.0, 60 mM NaCl, at 25°C); Moorella thermoacetica [Doukov 2007]
- 1.1 s-1 for hydroxocobalamin (in 1 mM Tris-HCl (pH 7.6), at 25°C); Moorella thermoacetica [Zhao 1995]
- 1.5 s-1 for 5-methyltetrahydrofolate (using hydroxocobalamin as cosubstrate, in 1 mM Tris-HCl (pH 7.6), at 25°C); Moorella thermoacetica [Zhao 1995]
- 14.7 s-1 for 5-methyltetrahydrofolate (in 50 mM MES, pH 5.1, at 25°C); Moorella thermoacetica [Seravalli 1999]
- 14.7 s-1 for [Co(I) corrinoid Fe-S protein] (in 50 mM MES, pH 5.1, at 25°C); Moorella thermoacetica [Seravalli 1999]
- 18 s-1 for [Co(I) corrinoid Fe-S protein] (in 1 mM Tris-HCl (pH 7.6), at 25°C); Moorella thermoacetica [Zhao 1995]
- 2.2 s-1 for methylcobalamin (in 1 mM Tris-HCl (pH 7.6), at 25°C); Moorella thermoacetica [Zhao 1995]
- 2.63 s-1 for Cobalamin (25°C, pH 5.1); Clostridioides difficile [Zhu 2013]
- 37.2 s-1 for Cobalamin (25°C, pH 7.2); Clostridioides difficile [Zhu 2013]
- 77.6 s-1 for hydroxycobalamin (recombinant enzyme, in 0.1 M MES, at pH 5.1 and 25°C); Clostridioides difficile [Zhu 2011]

kcat/KM:
- 0.02 mM-1 s-1 for [Co(I) corrinoid Fe-S protein] (mutant enzyme N199A, in 0.1 M potassium succinate, pH 5.0, 60 mM NaCl, at 25°C); Moorella thermoacetica [Doukov 2007]
- 10800 mM-1 s-1 for 5-methyltetrahydrofolate (using [Co(I) corrinoid Fe-S protein] as cosubstrate, in 1 mM Tris-HCl (pH 7.6), at 25°C); Moorella thermoacetica [Zhao 1995]
- 1330 mM-1 s-1 for hydroxycobalamin (recombinant enzyme, in 0.1 M MES, at pH 5.1 and 25°C); Clostridioides difficile [Zhu 2011]
- 14.7 mM-1 s-1 for hydroxocobalamin (in 1 mM Tris-HCl (pH 7.6), at 25°C); Moorella thermoacetica [Zhao 1995]
- 150 mM-1 s-1 for Cobalamin (25°C, pH 5.1); Clostridioides difficile [Zhu 2013]
- 1600 mM-1 s-1 for [Co(I) corrinoid Fe-S protein] (in 1 mM Tris-HCl (pH 7.6), at 25°C); Moorella thermoacetica [Zhao 1995]
- 17.1 mM-1 s-1 for [methyl-Co(III) corrinoid Fe-S protein] (in 1 mM Tris-HCl (pH 7.6), at 25°C); Moorella thermoacetica [Zhao 1995]
- 2.1 mM-1 s-1 for methylcobalamin (in 1 mM Tris-HCl (pH 7.6), at 25°C); Moorella thermoacetica [Zhao 1995]
- 4.4 mM-1 s-1 for tetrahydrofolate (using hydroxocobalamin as cosubstrate, in 1 mM Tris-HCl (pH 7.6), at 25°C); Moorella thermoacetica [Zhao 1995]
- 450 mM-1 s-1 for 5-methyltetrahydrofolate (using hydroxocobalamin as cosubstrate, in 1 mM Tris-HCl (pH 7.6), at 25°C); Moorella thermoacetica [Zhao 1995]
- 5.2 mM-1 s-1 for tetrahydrofolate (using [Co(I) corrinoid Fe-S protein] as cosubstrate, in 1 mM Tris-HCl (pH 7.6), at 25°C); Moorella thermoacetica [Zhao 1995]
- 500 mM-1 s-1 for [Co(I) corrinoid Fe-S protein] (wild type enzyme, in 0.1 M potassium succinate, pH 5.0, 60 mM NaCl, at 25°C); Moorella thermoacetica [Doukov 2007]
- 620 mM-1 s-1 for Cobalamin (25°C, pH 7.2); Clostridioides difficile [Zhu 2013]

Function:
- metabolism (the enzyme catalyzes a key step in the Wood-Ljungdahl pathway of carbon dioxide fixation); Moorella thermoacetica [Doukov 2000]
- metabolism (the enzyme performs a key step in the Wood-Ljungdahl pathway of acetyl-CoA synthesis); Moorella thermoacetica [Seravalli 1999]

Variants:
- N199A (the mutant exhibits about 20fold weakened affinity for 5-methyltetraydrofolate but a much more marked 20000-40000fold effect on catalysis as compared to the wild type enzyme); Moorella thermoacetica [Doukov 2007]

Subunits:
- homodimer (2 * 27000, SDS-PAGE); Moorella thermoacetica [Roberts 1994]
- homodimer (2 * 28000); Moorella thermoacetica [Doukov 2000]
- homodimer (2 * 28550, recombinant enzyme, MALDI-TOF mass spectrometry); Moorella thermoacetica [Roberts 1994]
- homodimer (2 * 28640, native enzyme, MALDI-TOF mass spectrometry); Moorella thermoacetica [Roberts 1994]
- homodimer (2 * 28641, deduced from amino acid sequence); Moorella thermoacetica [Roberts 1994]
- homodimer (2 * 30000, SDS-PAGE); Clostridioides difficile [Zhu 2011]
- homodimer (2 * 31000, calculated from amino acid sequence); Clostridioides difficile [Zhu 2011]
- homodimer (x-ray crystallography); Moorella thermoacetica [Doukov 2007]

Molecular weight:
- 27000 Da (2 * 27000, SDS-PAGE); Moorella thermoacetica [Roberts 1994]
- 28000 Da (2 * 28000); Moorella thermoacetica [Doukov 2000]
- 28550 Da (2 * 28550, recombinant enzyme, MALDI-TOF mass spectrometry); Moorella thermoacetica [Roberts 1994]
- 28640 Da (2 * 28640, native enzyme, MALDI-TOF mass spectrometry); Moorella thermoacetica [Roberts 1994]
- 28641 Da (2 * 28641, deduced from amino acid sequence); Moorella thermoacetica [Roberts 1994]
- 30000 Da (2 * 30000, SDS-PAGE); Clostridioides difficile [Zhu 2011]
- 31000 Da (2 * 31000, calculated from amino acid sequence); Clostridioides difficile [Zhu 2011]
- 58900 Da (native enzyme, gel filtration); Moorella thermoacetica [Roberts 1994]

pH range:
- 5.2-6.8 (the forward and reverse reaction rates decrease as the pH is lowered); Moorella thermoacetica [Alonso 2009]

pI:
- 4.8 (calculated); Clostridioides difficile [Zhu 2013]
- 4.8 (isoelectric focusing); Moorella thermoacetica [Zhao 1995]

Thermal stability:
- 16 °C (the recombinant enzyme is not stable at 16°C or higher temperature); Clostridioides difficile [Zhu 2011]

Crystal structure:
- hanging drop vapor diffusion method, using 9-15% (w/v) polyethylene glycol monomethyl ester 5000, 20-50 mM CaCl2, 20% (v/v) glycerol, and 50 mM HEPES, pH 7.5; Moorella thermoacetica [Doukov 2000]
- wild type and mutant enzyme in complex with 5-methyltetrahydrofolate, hanging drop vapor diffusion method, using 8-15% (w/v) polyethylene glycol monomethyl ether 5000, 20-50 mM calcium acetate, 50 mM HEPES, pH 7.5, and 20% (v) glycerol; Moorella thermoacetica [Doukov 2007]

Cloning:
- expressed in Escherichia coli B834 cells; Moorella thermoacetica [Doukov 2000]
- expressed in Escherichia coli Rosetta (DE3) pLysS cells; Clostridioides difficile [Zhu 2011]
- expressed in Escherichia coli strain JM109; Moorella thermoacetica [Roberts 1994]
- expression in Escherichia coli; Clostridioides difficile [Zhu 2013]
- mutant enzyme N199A is expressed in Escherichia coli B834(DE3)pLysS cells; Moorella thermoacetica [Doukov 2007]

Purification:
- amylose resin column chromatography, Ni-NTA column chromatography, Sephadex-G25 gel filtration, and Superdex 75 gel filtration; Clostridioides difficile [Zhu 2011]
- DEAE column chromatography; Moorella thermoacetica [Roberts 1994]
- phenyl Sepharose column chromatography and Q-Sepharose column chromatography; Moorella thermoacetica [Doukov 2000]
- phenyl-Sepharose column chromatography; Moorella thermoacetica [Doukov 2007]

Names used:
- acsE; Moorella thermoacetica [Roberts 1994]
- methyltetrahydrofo1ate:corrinoid/iron-sulfur protein methyltransferase; Moorella thermoacetica [Zhao 1995]
- methyltetrahydrofolate corrinoid-iron sulfur protein methyltransferase; Moorella thermoacetica [Doukov 2007]
- methyltetrahydrofolate, corrinoid ironsulfur protein methyltransferase; Moorella thermoacetica [Doukov 2000]
- methyltetrahydrofolate- and corrinoid-dependent methyltransferase; Clostridioides difficile [Zhu 2011]
- methyltetrahydrofolate:corrinoid/iron-sulfur protein methyltransferase; Moorella thermoacetica [Seravalli 1999, Zhao 1996, Roberts 1994]
- methyltetrahydrofolate:corrinoid/iron-sulfur protein methyltransferase MeTr; Moorella thermoacetica [Alonso 2009]
- MeTr; Moorella thermoacetica, Clostridioides difficile [Seravalli 1999, Zhao 1995, Zhao 1996, Roberts 1994, Doukov 2007, Zhu 2011, Doukov 2000]

References:
[Seravalli 1999] Seravalli, J.; Zhao, S.; Ragsdale, S.W. Mechanism of transfer of the methyl group from (6S)-methyltetrahydrofolate to the corrinoid/iron-sulfur protein catalyzed by the methyltransferase from Clostridium thermoaceticum: a key step in the Wood-Ljungdahl pathway of acetyl-CoA synthesis (1999), Biochemistry, 38, 5728-5735.
[Zhao 1995] Zhao, S.; Roberts, D.; Ragsdale, S. Mechanistic studies of the methyltransferase from Clostridium thermoaceticum: Origin of the pH dependence of the methyl group transfer from methyltetrahydrofolate to the corrinoid/iron-sulfur protein (1995), Biochemistry, 34, 15075-15083.
[Zhao 1996] Zhao, S.; Ragsdale, S. A conformational change in the methyltransferase from Clostridium thermoaceticum facilitates the methyl transfer from (6S)-methyltetrahydrofolate to the corrinoid/iron-sulfur protein in the acetyl-CoA pathway (1996), Biochemistry, 35, 2476-2481.
[Roberts 1994] Roberts, D.; Zhao, S.; Doukov, T.; Ragsdale, S. The reductive acetyl coenzyme A pathway: Sequence and heterologous expression of active methyltetrahydrofolate:corrinoid/iron-sulfur protein methyltransferase from Clostridium thermoaceticum (1994), J. Bacteriol., 176, 6127-6130.
[Doukov 2007] Doukov, T.; Hemmi, H.; Drennan, C.; Ragsdale, S. Structural and kinetic evidence for an extended hydrogen-bonding network in catalysis of methyl group transfer: Role of an active site asparagine residue in activation of methyl transfer by methyltransferases (2007), J. Biol. Chem., 282, 6609-6618.
[Alonso 2009] Alonso, H.; Cummins, P.; Gready, J. Methyltetrahydrofolate:corrinoid/iron-sulfur protein methyltransferase (MeTr): Protonation state of the ligand and active-site residues (2009), J. Phys. Chem. B, 113, 14787-14796.
[Zhu 2011] Zhu, X.; Gu, X.; Zhang, S.; Liu, Y.; Huang, Z.; Tan, X. Efficient expression and purification of methyltransferase in acetyl-coenzyme a synthesis pathway of the human pathogen Clostridium difficile (2011), Protein Expr. Purif., 78, 86-93.
[Doukov 2000] Doukov, T.; Seravalli, J.; Stezowski, J.; Ragsdale, S. Crystal structure of a methyltetrahydrofolate- and corrinoid-dependent methyltransferase (2000), Structure, 8, 817-830.
[Zhu 2013] Zhu, X.; Li, T.; Gu, X.; Zhang, S.; Liu, Y.; Wang, Y.; Tan, X. Structural and functional investigation into acetyl-coenzyme A synthase and methyltransferase from human pathogen Clostridium difficile (2013), Metallomics, 5, 551-558.